AMP biosynthesis via salvage pathway in Bacillus anthracis (strain A0248)

Class: Purine metabolism

Sub-pathway: AMP from ADP
Step 1 of 1: Adenylate kinase, gene adk (BAA_0147), UniProt C3P9S6, EC 2.7.4.3
  AMP + ATP = 2 ADP [RHEA:12973]
  Location: Cytoplasm
  Function: Catalyzes the reversible transfer of the terminal phosphate group between ATP and AMP. Plays an important role in cellular energy homeostasis and in adenine nucleotide metabolism.
  Evidence for the pathway: by sequence model

Sub-pathway: AMP from adenine
Step 1 of 1: Adenine phosphoribosyltransferase, gene apt (BAA_4655), UniProt C3P995, EC 2.4.2.7
  AMP + diphosphate = 5-phospho-alpha-D-ribose 1-diphosphate + adenine [RHEA:16609]
  Location: Cytoplasm
  Function: Catalyzes a salvage reaction resulting in the formation of AMP, that is energically less costly than de novo synthesis.
  Evidence for the pathway: by sequence model
